Purine and Pyrimidine Biosynthesis in Staphylococcus aureus subsp. aureus N315
Subsystem of iSB619, a genome-scale metabolic model of Staphylococcus aureus subsp. aureus N315. It holds 54 reactions and 34 genes.

reaction | equation | compartment | EC | gene rule | PMID
ADK1: Adenylate kinase | AMP + ATP ⇌ 2 ADP | cytosol | 2.7.4.3 | SA_RS11660 | -
AIRC2: Phosphoribosylaminoimidazole carboxylase | 5-amino-1-(5-phospho-D-ribosyl)imidazole + ATP + Bicarbonate → 5-phosphoribosyl-5-carboxyaminoimidazole + ADP + H+ + Phosphate | cytosol | 6.3.4.18 | SA_RS05200 | -
AIRC3: Phosphoribosylaminoimidazole carboxylase (mutase rxn) | 5-amino-1-(5-phospho-D-ribosyl)imidazole-4-carboxylate ⇌ 5-phosphoribosyl-5-carboxyaminoimidazole | cytosol | 5.4.99.18 | SA_RS05195 | -
CYTK2: Cytidylate kinase (dCMP) | ATP + DCMP ⇌ ADP + DCDP | cytosol | 2.7.4.13, 2.7.4.14, 2.7.4.25 | SA_RS07420 | -
NDPK7: Nucleoside-diphosphate kinase (ATP:dCDP) | ATP + DCDP ⇌ ADP + DCTP | cytosol | 2.7.4.6 | SA_RS07360 | -
CYTK1: Cytidylate kinase (CMP) | ATP + CMP ⇌ ADP + CDP | cytosol | 2.7.4.25, 2.7.4.14 | SA_RS07420 | -
RNDR3: Ribonucleoside-diphosphate reductase (CDP) | CDP + Reduced thioredoxin → DCDP + H2O + Oxidized thioredoxin | cytosol | 1.17.4.1 | SA_RS03915 and SA_RS03910 | -
NDPK3: Nucleoside-diphosphate kinase (ATP:CDP) | ATP + CDP ⇌ ADP + CTP | cytosol | 2.7.4.6 | SA_RS07360 | -
RNTR3: Ribonucleoside triphosphate reductase  CTP | CTP + Reduced thioredoxin → DCTP + H2O + Oxidized thioredoxin | cytosol | 1.17.4.2 | SA_RS13800 | -
DHORTS: Dihydroorotase | (S)-Dihydroorotate + H2O ⇌ N-Carbamoyl-L-aspartate + H+ | cytosol | 3.5.2.3 | SA_RS05935 | -
DURIK1: Deoxyuridine kinase (ATP:Deoxyuridine) | ATP + Deoxyuridine → ADP + DUMP + H+ | cytosol | 2.7.1.145, 2.7.1.21 | SA_RS11045 | -
DURIPP: Deoxyuridine phosphorylase | Deoxyuridine + Phosphate ⇌ 2-Deoxy-D-ribose 1-phosphate + Uracil | cytosol | 2.4.2.3, 2.4.2.1, 2.4.2.4, 2.4.2.2 | SA_RS11145 or SA_RS00825 | -
PUNP2: Purine-nucleoside phosphorylase (Deoxyadenosine) | Deoxyadenosine + Phosphate ⇌ 2-Deoxy-D-ribose 1-phosphate + Adenine | cytosol | 2.4.2.1 | SA_RS11145 or SA_RS00825 | -
ADPT: Adenine phosphoribosyltransferase | Adenine + 5-Phospho-alpha-D-ribose 1-diphosphate → AMP + Diphosphate | cytosol | 2.4.2.8, 2.4.2.7 | SA_RS08235 | -
PUNP1: Purine-nucleoside phosphorylase (Adenosine) | Adenosine + Phosphate ⇌ Adenine + Alpha-D-Ribose 1-phosphate | cytosol | 2.4.2.1 | SA_RS11145 or SA_RS00825 | -
PYNP1: Pyrimidine-nucleoside phosphorylase (cytosine) | Cytosine + Alpha-D-Ribose 1-phosphate → Cytidine + Phosphate | cytosol | 2.4.2.2 | deoA | -
CYTD: Cytidine deaminase | Cytidine + H2O + H+ → Ammonium + Uridine | cytosol | 3.5.4.5 | SA_RS07895 | -
URIK1: Uridine kinase  ATPUridine | ATP + Uridine → ADP + H+ + UMP | cytosol | 2.7.1.48, 2.7.1.213 | SA_RS08115 | -
UMPK: UMP kinase | ATP + UMP ⇌ ADP + UDP | cytosol | 2.7.4.4, 2.7.4.22, 2.7.4.14 | SA_RS07420 | -
UPPRT: Uracil phosphoribosyltransferase | 5-Phospho-alpha-D-ribose 1-diphosphate + Uracil ⇌ Diphosphate + UMP | cytosol | 2.4.2.9 | SA_RS05920 or upp | -
URIK2: Uridine kinase (GTP:Uridine) | GTP + Uridine → GDP + H+ + UMP | cytosol | 2.7.1.48 | SA_RS08115 | -
URIK3: Uridine kinase (ITP:Uridine) | ITP + Uridine → H+ + IDP + UMP | cytosol | 2.7.1.48 | SA_RS08115 | -
NDPK9: Nucleoside diphosphate kinase  ATPIDP | ATP + IDP ⇌ ADP + ITP | cytosol | 2.7.4.6 | SA_RS07360 | -
CYTDK2: Cytidine kinase (GTP) | Cytidine + GTP → CMP + GDP + H+ | cytosol | 2.7.1.48, 2.7.1.213 | SA_RS08115 | -
GTPDPK: GTP diphosphokinase | ATP + GTP → AMP + Guanosine 3'-diphosphate 5'-triphosphate + H+ | cytosol | 2.7.6.5 | SA_RS08230 or SA_RS04890 | -
OMPDC: Orotidine-5'-phosphate decarboxylase | H+ + Orotidine 5'-phosphate → CO2 + UMP | cytosol | 4.1.1.23 | SA_RS05950 | -
ORPT: Orotate phosphoribosyltransferase | Orotidine 5'-phosphate + Diphosphate ⇌ Orotate + 5-Phospho-alpha-D-ribose 1-diphosphate | cytosol | 2.4.2.10 | SA_RS05955 | -
ATPPRT: ATP phosphoribosyltransferase | ATP + 5-Phospho-alpha-D-ribose 1-diphosphate → Diphosphate + 1-(5-Phosphoribosyl)-ATP | cytosol | 2.4.2.17 | hisG | -
GLUPRT: Glutamine phosphoribosyldiphosphate amidotransferase | L-Glutamine + H2O + 5-Phospho-alpha-D-ribose 1-diphosphate → L-Glutamate + Diphosphate + 5-Phospho-beta-D-ribosylamine | cytosol | 2.4.2.14 | SA_RS05225 | -
PRAGSr: Phosphoribosylglycinamide synthase | ATP + Glycine + 5-Phospho-beta-D-ribosylamine → ADP + N1-(5-Phospho-D-ribosyl)glycinamide + H+ + Phosphate | cytosol | 6.3.4.13 | SA_RS05245 | -
GUAPRT: Guanine phosphoribosyltransferase | Guanine + 5-Phospho-alpha-D-ribose 1-diphosphate → GMP + Diphosphate | cytosol | 2.4.2.8, 2.4.2.7, 2.4.2.22 | SA_RS08235 | -
GK1: Guanylate kinase (GMP:ATP) | ATP + GMP ⇌ ADP + GDP | cytosol | 2.7.4.8 | SA_RS05975 | -
HXPRT: Hypoxanthine phosphoribosyltransferase (Hypoxanthine) | Hypoxanthine + 5-Phospho-alpha-D-ribose 1-diphosphate → IMP + Diphosphate | cytosol | 2.4.2.8 | SA_RS02695 | -
ADSS: Adenylosuccinate synthase | L-Aspartate + GTP + IMP → N6-(1,2-Dicarboxyethyl)-AMP + GDP + 2 H+ + Phosphate | cytosol | 6.3.4.4 | SA_RS00225 | -
ADSL1r: Adenylsuccinate lyase | N6-(1,2-Dicarboxyethyl)-AMP → AMP + Fumarate | cytosol | 4.3.2.2 | SA_RS09895 | -
ADSL2r: Adenylosuccinate lyase | (S)-2-[5-Amino-1-(5-phospho-D-ribosyl)imidazole-4-carboxamido]succinate ⇌ 5-Amino-1-(5-Phospho-D-ribosyl)imidazole-4-carboxamide + Fumarate | cytosol | 4.3.2.2 | SA_RS09895 | -
IMPC: IMP cyclohydrolase | H2O + IMP ⇌ 5-Formamido-1-(5-phospho-D-ribosyl)imidazole-4-carboxamide | cytosol | 2.1.2.3, 3.5.4.10 | purH | -
IMPD: IMP dehydrogenase | H2O + IMP + NAD+ → H+ + NADH + Xanthosine 5'-phosphate | cytosol | 1.1.1.205 | SA_RS02145 | -
GMPS2: GMP synthase | ATP + L-Glutamine + H2O + Xanthosine 5'-phosphate → AMP + L-Glutamate + GMP + 2 H+ + Diphosphate | cytosol | 6.3.5.2 | SA_RS02150 | -
PRASCSi: Phosphoribosylaminoimidazolesuccinocarboxamide synthase | 5-amino-1-(5-phospho-D-ribosyl)imidazole-4-carboxylate + L-Aspartate + ATP ⇌ (S)-2-[5-Amino-1-(5-phospho-D-ribosyl)imidazole-4-carboxamido]succinate + ADP + H+ + Phosphate | cytosol | 6.3.2.6 | SA_RS05205 | -
RNTR1: Ribonucleoside triphosphate reductase  ATP | ATP + Reduced thioredoxin → DATP + H2O + Oxidized thioredoxin | cytosol | 1.17.4.2 | SA_RS13800 | -
ADKd: Adenylate kinase (d form) | DAMP + DATP ⇌ 2 DADP | cytosol | - | SA_RS11660 | -
NDPK8: Nucleoside-diphosphate kinase (ATP:dADP) | ATP + DADP ⇌ ADP + DATP | cytosol | 2.7.4.6 | SA_RS07360 | -
RNDR1: Ribonucleoside-diphosphate reductase (ADP) | ADP + Reduced thioredoxin → DADP + H2O + Oxidized thioredoxin | cytosol | 1.17.4.1 | SA_RS03915 and SA_RS03910 | -
TMDK1: Thymidine kinase (ATP:thymidine) | ATP + Thymidine → ADP + DTMP + H+ | cytosol | 2.7.1.145, 2.7.1.21 | SA_RS11045 | -
DTMPK: DTMP kinase | ATP + DTMP ⇌ ADP + DTDP | cytosol | 2.7.4.13, 2.7.4.12, 2.7.4.9 | SA_RS02535 | -
NDPK4: Nucleoside-diphosphate kinase (ATP:dTDP) | ATP + DTDP ⇌ ADP + DTTP | cytosol | 2.7.4.6 | SA_RS07360 | -
RNTR2: Ribonucleoside triphosphate reductase  GTP | GTP + Reduced thioredoxin → DGTP + H2O + Oxidized thioredoxin | cytosol | 1.17.4.2 | SA_RS13800 | -
NDPK5: Nucleoside-diphosphate kinase (ATP:dGDP) | ATP + DGDP ⇌ ADP + DGTP | cytosol | 2.7.4.6 | SA_RS07360 | -
RNDR2: Ribonucleoside-diphosphate reductase (GDP) | GDP + Reduced thioredoxin → DGDP + H2O + Oxidized thioredoxin | cytosol | 1.17.4.1 | SA_RS03915 and SA_RS03910 | -
RNDR4: Ribonucleoside-diphosphate reductase (UDP) | Reduced thioredoxin + UDP → DUDP + H2O + Oxidized thioredoxin | cytosol | 1.17.4.1 | SA_RS03915 and SA_RS03910 | -
NDPK6: Nucleoside-diphosphate kinase (ATP:dUDP) | ATP + DUDP ⇌ ADP + DUTP | cytosol | 2.7.4.6 | SA_RS07360 | -
NDPK1: Nucleoside-diphosphate kinase (ATP:GDP) | ATP + GDP ⇌ ADP + GTP | cytosol | 2.7.4.6 | SA_RS07360 | -
NDPK2: Nucleoside-diphosphate kinase (ATP:UDP) | ATP + UDP ⇌ ADP + UTP | cytosol | 2.7.4.6 | SA_RS07360 | -